phosphate butyryltransferase
EC 2.3.1.19
Class: Transferases > Acyltransferases > Transferring groups other than aminoacyl groups
Systematic name: butanoyl-CoA:phosphate butanoyltransferase
Also called: phosphotransbutyrylase

[Reaction]
* butanoyl-CoA + phosphate = CoA + butanoyl phosphate

[Reactions in KEGG]
* Butanoyl-CoA + Orthophosphate <=> CoA + Butanoylphosphate (R01174)

[Substrates]
* butanoyl-CoA; phosphate

[Products]
* CoA; butanoyl phosphate

[Pathways]
* Butanoate metabolism (map00650)
* Metabolic pathways (map01100)

[Orthologs]
* phosphate butyryltransferase (ptb, K00634)

[History]
* EC 2.3.1.19 created 1965

[References]
* VALENTINE RC and WOLFE RS. Purification and role of phosphotransbutyrylase. J Biol Chem 235:1948-52 (1960) PMID:13840823
